# References for The Membrane Protein MLC1 (MLC1) Family (TC 9.B.129)

Boor, P.K., K. de Groot, Q. Waisfisz, W. Kamphorst, C.B. Oudejans, J.M. Powers, J.C. Pronk, G.C. Scheper, and M.S. van der Knaap. (2005). MLC1: a novel protein in distal astroglial processes. J Neuropathol Exp Neurol 64: 412-419.
Brignone, M.S., A. Lanciotti, S. Camerini, C. De Nuccio, T.C. Petrucci, S. Visentin, and E. Ambrosini. (2015). MLC1 protein: a likely link between leukodystrophies and brain channelopathies. Front Cell Neurosci 9: 66.
Dubey, M., E. Brouwers, E.M.C. Hamilton, O. Stiedl, M. Bugiani, H. Koch, M.H.P. Kole, U. Boschert, R.C. Wykes, H.D. Mansvelder, M.S. van der Knaap, and R. Min. (2018). Seizures and disturbed brain potassium dynamics in the leukodystrophy megalencephalic leukoencephalopathy with subcortical cysts. Ann Neurol 83: 636-649.
Nicolson, G.L. and G. Ferreira de Mattos. (2022). Fifty Years of the Fluid-Mosaic Model of Biomembrane Structure and Organization and Its Importance in Biomedicine with Particular Emphasis on Membrane Lipid Replacement. Biomedicines 10:.
Pérez-Rius, C., M. Folgueira, X. Elorza-Vidal, A. Alia, M.B. Hoegg-Beiler, M.N.H. Eeza, M.L. Díaz, V. Nunes, A. Barrallo-Gimeno, and R. Estévez. (2019). Comparison of zebrafish and mice knockouts for Megalencephalic Leukoencephalopathy proteins indicates that GlialCAM/MLC1 forms a functional unit. Orphanet J Rare Dis 14: 268.
Sirisi, S., X. Elorza-Vidal, T. Arnedo, M. Armand-Ugón, G. Callejo, X. Capdevila-Nortes, T. López-Hernández, U. Schulte, A. Barrallo-Gimeno, V. Nunes, X. Gasull, and R. Estévez. (2017). Depolarization causes the formation of a ternary complex between GlialCAM, MLC1 and ClC-2 in astrocytes: implications in megalencephalic leukoencephalopathy. Hum Mol Genet 26: 2436-2450.